MNXR101073: Degradation of proteoglycan linkage region, lysosomal

Reaction: D-glucuronate (MNXM1105765) + 2 D-Galactose (MNXM1364488) + D-xylose (MNXM169454) + sulfate (MNXM58) = Chondroitin sulfate C (GalNAc6S-GlcA), degradation product 5 (MNXM7173) + 4 H2O (WATER)
Not balanced or not checked.
Compounds:
- D-glucuronate (MNXM1105765; chebi:58720), C6H9O7, charge -1, SMILES O=C([O-])[C@H]1OC(O)[C@H](O)[C@@H](O)[C@@H]1O
- D-Galactose (MNXM1364488; biggM:gal), C6H12O6, charge 0, SMILES OC[C@H]1O[C@H](O)[C@H](O)[C@@H](O)[C@H]1O
- D-xylose (MNXM169454; chebi:53455), C5H10O5, charge 0, SMILES OC1OC[C@@H](O)[C@H](O)[C@H]1O
- sulfate (MNXM58; chebi:16189), O4S, charge -2, SMILES O=S(=O)([O-])[O-]
- Chondroitin sulfate C (GalNAc6S-GlcA), degradation product 5 (MNXM7173; biggM:cs_c_deg5)
- H2O (WATER; mnx:WATER), H2O, charge 0, SMILES [H]O[H]

The same reaction in each source database:
- BiGG LINKDEG3ly (Degradation of proteoglycan linkage region, lysosomal): 2 D-Galactose + D-Glucuronate + H+ + Sulfate + D-Xylose = Chondroitin sulfate C (GalNAc6S-GlcA), degradation product 5 + 4 H2O H2O
